Organism: Rattus norvegicus
Source: CORUM
Cell line: brain
Purification: anti bait coimmunoprecipitation
Reference: PMID 15556865

Subunits (3):
- Apc (APC regulator of WNT signaling pathway): Adenomatous polyposis coli protein
- Kif3a (kinesin family member 3a): Kinesin-like protein KIF3A
- Pard3 (par-3 family cell polarity regulator): Partitioning defective 3 homolog

Complex: Par3-Apc-Kif3a complex
The results suggest that mPar3 is polarized in developing neurons through APC- and kinesin-mediated transport to the plus ends of rapidly growing microtubules at the nascent axon tip, a process that involves a spatially regulated GSK-3beta activity.
Functions: cytoskeleton-dependent intracellular transport; anisotropic cell growth; neurogenesis; generation of neurons; axis specification; neuron differentiation
